Regulon: FabR regulon
Species: Serratia proteamaculans 568
Database: RegPrecise 3
Biological process: Fatty acid biosynthesis
Effector: Unsaturated acyl-ACP; Unsaturated acyl-CoA
Regulator family: TetR
Regulator locus tag: Spro_4773
Regulog: FabR - Enterobacteriales
Regulator type: Transcription factor
Regulation mode: repressor
Size: 4 genes in 4 operons
Method: comparative genomics reconstruction; positions are relative to the first gene's start codon

Regulated operons:
- fabB. Site: GGCGTACATCTGTACGCT at -66 (score 6). Genes: fabB (Spro_3368): 3-oxoacyl-[acyl-carrier-protein] synthase I.
- fabA. Site: AGCGTACACGTGTAAGCT at -56 (score 6.5). Genes: fabA (Spro_1751): 3-hydroxydecanoyl-[acyl-carrier-protein] dehydratase.
- lcfH. Site: AGTAAACACGTGTAAGCT at -82 (score 5.5). Genes: lcfH (Spro_0747): putative long-chain-fatty-acid--CoA ligase.
- hyIII. Site: AGCGTACACGTGTACACT at -89 (score 5.9). Genes: hyIII (Spro_3900): COG1272: Predicted membrane protein, hemolysin III homolog.
